A biochemical reaction

Equation:
dCDP + H2O <=> dCMP + Orthophosphate

Compounds:
* H2O (C00001, H2O)
* Orthophosphate (C00009, H3PO4)
* dCMP (C00239, C9H14N3O7P)
* dCDP (C00705, C9H15N3O10P2)

Substrate-product pairs:
* dCMP / dCDP (RC00002)

Pathways:
* Metabolic pathways (map01100)

The reaction described above: dCDP nucleotidohydrolase
KEGG reaction R01667

Enzymes:
* dCTP diphosphatase (EC 3.6.1.12)

Orthologs:
* dCTP diphosphatase (DCTPP1, K16904): human DCTPP1; Arabidopsis AT3G25400
